# Mohr-Tranebjaerg syndrome
KEGG disease H00989
Category: Nervous system disease

Mohr-Tranebjaerg syndrome is an X-linked recessive condition characterized by progressive postlingual sensorineural hearing impairment that begin in childhood associated by dystonia and optic atrophy. Mohr-Tranebjaerg syndrome is caused by mutations in the TIMM8A, a translocase of the inner mitochondrial membrane whose dysfunction leads to mitochondrial-based neural degeneration.

Genes:
- TIMM8A (translocase of inner mitochondrial membrane 8A)

Parent group:
- Mitochondrial disease

Classification:
- Human diseases in ICD-11 classification > 08 Diseases of the nervous system > Movement disorders > 8A02  Dystonic disorders

Cross-references:
- ICD-11: 8A02.12
- MeSH: C535808
- OMIM: 304700

References:
- Aguirre LA et al. A Spanish sporadic case of deafness-dystonia (Mohr-Tranebjaerg) syndrome with a novel mutation in the gene encoding TIMM8a, a component of the mitochondrial protein translocase complexes. Neuromuscul Disord 18:979-81 (2008) doi:10.1016/j.nmd.2008.09.009
- Merchant SN et al. Temporal bone histopathologic and genetic studies in Mohr-Tranebjaerg syndrome (DFN-1). Otol Neurotol 22:506-11 (2001) doi:10.1097/00129492-200107000-00017
- Bahmad F Jr et al. Otopathology in Mohr-Tranebjaerg syndrome. Laryngoscope 117:1202-8 (2007) doi:10.1097/MLG.0b013e3180581944
- Cacace AT and Pinheiro JM. The mitochondrial connection in auditory neuropathy. Audiol Neurootol 16:398-413 (2011) doi:10.1159/000323276
